retinoic acid-induced protein 1
KEGG ortholog K19749
Symbol: RAI1

Diseases:
* Smith-Magenis syndrome (H01791)

Functional classification:
* KEGG Orthology (KO) > Brite Hierarchies > Protein families: genetic information processing > Transcription factors
* Transcription factors > Eukaryotic type > Zinc finger > Other zinc fingers

Genes in model organisms:
* Homo sapiens (human): RAI1
* Mus musculus (house mouse): Rai1
* Rattus norvegicus (rat): Rai1
* Danio rerio (zebrafish): rai1

Cross-references:
* GO: 0035326

References:
* Williams SR et al. Smith-Magenis syndrome results in disruption of CLOCK gene transcription and reveals an integral role for RAI1 in the maintenance of circadian rhythmicity. Am J Hum Genet 90:941-9 (2012) doi:10.1016/j.ajhg.2012.04.013
